Left side:
- a ganglioside GT1b [α-N-acetylneuraminosyl-(2→3)-β-D-galactosyl-(1→3)-N-acetyl-β-D-galactosaminyl-(1→4)-[α-N-acetylneuraminosyl-(2→8)-α-N-acetylneuraminosyl-(2→3)]-β-D-galactosyl-(1→4)-β-D-glucosyl-(1↔1')-ceramide(3−)]: CHEBI:82940; formula C63H98N5O47R2, charge -3; SMILES *C(=O)N[C@@H](CO[C@@H]1O[C@H](CO)[C@@H](O[C@@H]2O[C@H](CO)[C@H](O[C@@H]3O[C@H](CO)[C@H](O)[C@H](O[C@@H]4O[C@H](CO)[C@H](O)[C@H](O[C@]5(C(=O)[O-])C[C@H](O)[C@@H](NC(C)=O)[C@H]([C@H](O)[C@H](O)CO)O5)[C@H]4O)[C@H]3NC(C)=O)[C@H](O[C@]3(C(=O)[O-])C[C@H](O)[C@@H](NC(C)=O)[C@H]([C@H](O)[C@@H](CO)O[C@]4(C(=O)[O-])C[C@H](O)[C@@H](NC(C)=O)[C@H]([C@H](O)[C@H](O)CO)O4)O3)[C@H]2O)[C@H](O)[C@H]1O)[C@@H](*)O
- CMP-N-acetyl-beta-neuraminate [CMP-N-acetyl-β-neuraminate(2−)]: CHEBI:57812; formula C20H29N4O16P, charge -2; SMILES CC(=O)N[C@H]1[C@H]([C@H](O)[C@H](O)CO)O[C@](OP(=O)([O-])OC[C@H]2O[C@@H](n3ccc(N)nc3=O)[C@H](O)[C@@H]2O)(C(=O)[O-])C[C@@H]1O
Right side:
- a ganglioside GQ1b alpha [N-acetyl-α-neuraminosyl-(2→3)-β-D-galactosyl-(1→3)-[N-acetyl-α-neuraminosyl-(2→6)]-N-acetyl-β-D-galactosaminyl-(1→4)-[N-acetyl-α-neuraminosyl-(2→8)-N-acetyl-α-neuraminosyl-(2→3)]-β-D-galactosyl-(1→4)-β-D-glucosyl-(1↔1')-ceramide(4−)]: CHEBI:141711; formula C74H114N6O55R2, charge -4; SMILES [1*][C@@H](O)[C@H](CO[C@@H]1O[C@H](CO)[C@@H](O[C@@H]2O[C@H](CO)[C@H](O[C@@H]3O[C@H](CO[C@]4(C(=O)[O-])C[C@H](O)[C@@H](NC(C)=O)[C@H]([C@H](O)[C@H](O)CO)O4)[C@H](O)[C@H](O[C@@H]4O[C@H](CO)[C@H](O)[C@H](O[C@]5(C(=O)[O-])C[C@H](O)[C@@H](NC(C)=O)[C@H]([C@H](O)[C@H](O)CO)O5)[C@H]4O)[C@H]3NC(C)=O)[C@H](O[C@]3(C(=O)[O-])C[C@H](O)[C@@H](NC(C)=O)[C@H]([C@H](O)[C@@H](CO)O[C@]4(C(=O)[O-])C[C@H](O)[C@@H](NC(C)=O)[C@H]([C@H](O)[C@H](O)CO)O4)O3)[C@H]2O)[C@H](O)[C@H]1O)NC([2*])=O
- CMP [cytidine 5'-monophosphate(2−)]: CHEBI:60377; formula C9H12N3O8P, charge -2; SMILES Nc1ccn([C@@H]2O[C@H](COP(=O)([O-])[O-])[C@@H](O)[C@H]2O)c(=O)n1
- H(+) [hydron]: CHEBI:15378; formula H, charge 1; SMILES [H+]
Reaction SMILES (left to right): *C(=O)N[C@@H](CO[C@@H]1O[C@H](CO)[C@@H](O[C@@H]2O[C@H](CO)[C@H](O[C@@H]3O[C@H](CO)[C@H](O)[C@H](O[C@@H]4O[C@H](CO)[C@H](O)[C@H](O[C@]5(C(=O)[O-])C[C@H](O)[C@@H](NC(C)=O)[C@]([H])([C@H](O)[C@H](O)CO)O5)[C@H]4O)[C@H]3NC(C)=O)[C@H](O[C@]3(C(=O)[O-])C[C@H](O)[C@@H](NC(C)=O)[C@]([H])([C@H](O)[C@@H](CO)O[C@]4(C(=O)[O-])C[C@H](O)[C@@H](NC(C)=O)[C@]([H])([C@H](O)[C@H](O)CO)O4)O3)[C@H]2O)[C@H](O)[C@H]1O)[C@@H](*)O.[H][C@@]1([C@H](O)[C@H](O)CO)O[C@](OP(=O)([O-])OC[C@H]2O[C@@H](N3C=CC(N)=NC3=O)[C@H](O)[C@@H]2O)(C(=O)[O-])C[C@H](O)[C@H]1NC(C)=O>>[1*][C@@H](O)[C@H](CO[C@@H]1O[C@H](CO)[C@@H](O[C@@H]2O[C@H](CO)[C@H](O[C@@H]3O[C@H](CO[C@]4(C(=O)[O-])C[C@H](O)[C@@H](NC(C)=O)[C@]([H])([C@H](O)[C@H](O)CO)O4)[C@H](O)[C@H](O[C@@H]4O[C@H](CO)[C@H](O)[C@H](O[C@]5(C(=O)[O-])C[C@H](O)[C@@H](NC(C)=O)[C@]([H])([C@H](O)[C@H](O)CO)O5)[C@H]4O)[C@H]3NC(C)=O)[C@H](O[C@]3(C(=O)[O-])C[C@H](O)[C@@H](NC(C)=O)[C@]([H])([C@H](O)[C@@H](CO)O[C@]4(C(=O)[O-])C[C@H](O)[C@@H](NC(C)=O)[C@]([H])([C@H](O)[C@H](O)CO)O4)O3)[C@H]2O)[C@H](O)[C@H]1O)NC([2*])=O.NC1=NC(=O)N([C@@H]2O[C@H](COP(=O)([O-])[O-])[C@@H](O)[C@H]2O)C=C1.[H+]
Status: preliminary, chemically balanced.

Literature: PMID:8082783, PMID:10702226

These participants make up RHEA:79963: a ganglioside GT1b + CMP-N-acetyl-beta-neuraminate = a ganglioside GQ1b alpha + CMP + H(+)
General form of 1 reaction(s):
- a ganglioside GT1b (d18:1(4E)) + CMP-N-acetyl-beta-neuraminate = a ganglioside GQ1balpha (d18:1(4E)) + CMP + H(+) (RHEA:41976)
